L-homoarginine(out) + H(+)(out) = L-homoarginine(in) + H(+)(in)
Rhea reaction RHEA:87831

Left side:
- L-homoarginine [L-homoarginine(1+)] (outside): CHEBI:143006; formula C7H17N4O2, charge 1; SMILES NC(=[NH2+])NCCCC[C@H]([NH3+])C(=O)[O-]
- H(+) [hydron] (outside): CHEBI:15378; formula H, charge 1; SMILES [H+]
Right side:
- L-homoarginine [L-homoarginine(1+)] (inside): CHEBI:143006; formula C7H17N4O2, charge 1; SMILES NC(=[NH2+])NCCCC[C@H]([NH3+])C(=O)[O-]
- H(+) [hydron] (inside): CHEBI:15378; formula H, charge 1; SMILES [H+]
Status: approved, transport across a membrane, chemically balanced.

Literature: PMID:9148914
